galena oxidation (MetaCyc pathway; reactions matched in BKMS-react)

- no enzyme assigned: sulfate + galena + H+ = anglesite + hydrogen sulfide
   note: natural substrates
   ids: MetaCyc R261-RXN
Gene names in square brackets are Swiss-Prot proteins with that EC number.